KLHDC3: innate immunity interactions
Curated in InnateDB. Organism: Homo sapiens.

- CUL2 physically associates with KLHDC3 (physical association). anti tag coimmunoprecipitation, epithelial cell, embryonic kidney cell line, PMID 21145461